Reaction: indolin-2-one (MNXM1049) + Reduced flavin (MNXM728242) + O2 (MNXM735438) = 3-hydroxyindolin-2-one (MNXM1367396) + Flavin (MNXM729101) + H2O (WATER)
Not balanced or not checked.

The same reaction in each source database:
- ModelSEED: O2 + Indolin-2-one + Reduced flavin = H2O + H+ + Dioxindole + Flavin

Names: indolin-2-one monooxygenase
EC numbers: 1.14.14.157 (indolin-2-one monooxygenase)
Source identifiers: ModelSEED rxn41995
MetaNetX MNXR184357
